Tricarboxylic acid cycle in Neisseria meningitidis serogroup B (strain ATCC BAA-335 / MC58)

Class: Carbohydrate metabolism

Sub-pathway: oxaloacetate from (S)-malate (quinone route)
Step 1 of 1: Probable malate:quinone oxidoreductase, gene mqo (NMB2096), UniProt Q9JXD7, EC 1.1.5.4
  (S)-malate + a quinone = a quinol + oxaloacetate [RHEA:46012]
  Cofactors: FAD
  Evidence for the pathway: by sequence model

Sub-pathway: succinate from succinyl-CoA (ligase route)
Step 1 of 1: Succinate--CoA ligase [ADP-forming] subunit beta, gene sucC (NMB0959), UniProt Q9JZP4, EC 6.2.1.5
  succinyl-CoA + ADP + phosphate => succinate + ATP + CoA [RHEA:17661]
  succinyl-CoA + GDP + phosphate => GTP + succinate + CoA [RHEA:22120]
  Cofactors: Mg(2+)
  Evidence for the pathway: by sequence model
